Organism: Escherichia coli K-12 MG1655
Source: ECMDB

Proteins
Beta-glucuronidase (uidA, b1617, P05804)

Metabolites
D-Glucuronic acid; Water; beta-D-Glucuronoside

Pathway: Flavone and flavonol biosynthesis (ec00944)